Pathway figure: Perivascular Adipose Tissue-Derived Adiponectin in Vascular Homeostasis
Paper: Role of Perivascular Adipose Tissue-Derived Adiponectin in Vascular Homeostasis. Adrian Sowka, et al. Cells. 2021 Jun;10(6):1485. PMC8231548, F3
Possible Homo sapiens genes, matched automatically to the figure's text: IRS1, IRS2, APPL1, INS, RS1
Possible Mus musculus genes, matched automatically to the figure's text: Irs1, Irs2, Appl1, Ie, Rs1

Caption: Integration of insulin and adiponectin signaling pathways. (A) Upon adiponectin or insulin stimulation, PKC phosphorylates APPL1. This results in insulin receptor 1/2 (IRS1/2) and Akt recruitment, resulting in APPL1/IRS1/2/Akt complex formation. This complex then associates with the insulin receptor (IR). (B) After the binding of insulin (INS) to the IR, APPL1 “piggybacks” Akt and IRS1/2 on the IR. (C) Dephosphorylated APPL1 dissociates from the complex. (D) IRS1/2 phosphorylates phosphatidylinositol-3 kinase (PI3K), and PI3K phosphorylates Akt, which activates its further substrates in the insulin signaling pathway.
